Organism: Mus musculus
Source: MitoCarta3.0 (Rath et al. 2021, PMID:33174596)

Members (6):
- Dnajc15 (DnaJ heat shock protein family (Hsp40) member C15): (inner membrane)
- Dnajc19 (DnaJ heat shock protein family (Hsp40) member C19): (inner membrane)
- Grpel1 (GrpE-like 1, mitochondrial): (matrix)
- Grpel2 (GrpE-like 2, mitochondrial): (matrix)
- Pam16: (inner membrane)
- Timm44 (translocase of inner mitochondrial membrane 44): (inner membrane)

Mitochondrial pathway: Import motor
Parent terms: is a Protein import and sorting
